Transport systems of one family in the Transporter Classification Database (Putative transport proteins).

DUF4175 domain-containing protein of 243 aas and 3 TM
  Example: DUF4175 protein of Candidatus Kaiserbacteria bacterium (freshwater metagenome)
  Protein: MBM3272193.1 - DUF4175 domain-containing protein - Candidatus Kaiserbacteria bacterium - 3 TMS

DUF4401 domain-containing protein of 288 aas and 3 TMSs.
  Example: DUF4401 protein of Candidatus Yonathbacteria bacterium (biofilm metagenome)
  Protein: NTV44493.1 - DUF4401 domain-containing protein - Candidatus Yonathbacteria bacterium - 3 TMS

Uncharacterized protein of 177 aas and 3 TMSs.
  Example: UP of Candidatus Woesebacteria bacterium GW2011_GWD1_38_10 (groundwater metagenome)
  Protein: KKQ47085.1 - hypothetical protein US67_C0060G0011 - Candidatus Woesebacteria bacterium GW2011_GWD1_38_10 - 3 TMS

Uncharacterized protein of 123 aas and 3 TMSs.
  Example: UP of Microgenomates group bacterium
  Protein: KKR66679.1 - hypothetical protein UU09_C0048G0006 - Microgenomates group bacterium GW2011_GWA2_40_6 - 3 TMS

Uncharacterized protein of 245 aas and 3 TMSs.
  Example: UP of Candidatus Berkelbacteria bacterium (groundwater metagenome)
  Protein: MBI4185609.1 - hypothetical protein HY524_00985 - Candidatus Berkelbacteria bacterium - 3 TMS

Uncharacterized protein of 172 aas and 3 TMSs
  Example: UP of Candidatus Methanofastidiosa archaeon (anaerobic digester metagenome)
  Protein: NMC59785.1 - hypothetical protein GYA51_10455 - Candidatus Methanofastidiosa archaeon - 3 TMS

Uncharacterized protein of 293 aas with 3 C-terminal TMSs with an N-terminal hydrophilic domain.
  Example: UP of Saprospiraceae bacterium (activated sludge metagenome)
  Protein: MBL0099475.1 - sigma-70 family RNA polymerase sigma factor - Saprospiraceae bacterium - 3 TMS

Uncharacterized protein of 253 aas and 3 N-terminal TMSs
  Example: UP of Candidatus Parcubacteria bacterium (glacier metagenome) [Arenimonas sp.]
  Protein: MBC7767038.1 - hypothetical protein H7Y21_03540 - Candidatus Parcubacteria bacterium - 3 TMS

Uncharacterized protein of 271 aas and 3, 4, or 5 TMSs. This first 3 (N-terminal) hydrophobic peaks (TMSs) are large; the fourth is of moderate size, and the fifth is very small.
  Example: UP of Candidatus Wolfebacteria bacterium GW2011_GWB1_47_1 (groundwater metagenome)
  Protein: AKM78257.1 - hypothetical protein UX70_C0001G0537 - Candidatus Wolfebacteria bacterium GW2011_GWB1_47_1 - 5 TMS

The entry described above is The DUF4175/4401 (DUF4175/4401) Family (TC 9.B.426).